Autophagy attenuates tubulointerstital fibrosis through regulating transforming growth factorB and NLRP3 inflammasome signaling pathway
Autophagy attenuates tubulointerstital fibrosis through regulating transforming growth factor-β and NLRP3 inflammasome signaling pathway. Sun Ah Nam, et al. Cell Death Dis. 2019 Feb;10(2):78. PMC6349890, F7

Oxidative stress from UUO injury resulted in the accumulation of the damaged mitochondria, which can induce autophagy machinery as well as NLRP3 inflammasome signaling pathway. Activated NLRP3 forms a protein complex, the inflammasome, which induces caspase-1 activation that results in the maturation and secretion of pro-inflammatory cytokines IL-1β. Increased IL-1β stimulates the accumulation of MYC and upregulated MYC target gene, which contributes renal progressive TIF. Induced autophagy resulted from oxidative stress and the accumulation of the damaged mitochondria regulates NLRP3 inflammasome signaling pathway, which attenuates the apoptosis of TECs and renal progressive TIF in response to UUO injury

Candidate Homo sapiens genes, from OCR of the figure and alias matching: NLRP3, TEC
